Organism: Erythrobacter litoralis (strain HTCC2594)

Sub-pathway: phosphatidylethanolamine from CDP-diacylglycerol
Step 2 of 2: Phosphatidylserine decarboxylase proenzyme, gene psd (ELI_03750), UniProt Q2NBU9, EC 4.1.1.65
  a 1,2-diacyl-sn-glycero-3-phospho-L-serine + H(+) = a 1,2-diacyl-sn-glycero-3-phosphoethanolamine + CO2 [RHEA:20828]
  Cofactors: pyruvate
  Location: Cell membrane; Peripheral membrane protein
  Evidence for the pathway: by sequence model

Pathway: phosphatidylethanolamine biosynthesis (phospholipid metabolism) in Erythrobacter litoralis (strain HTCC2594).
